A compound

## Properties
  Formula: C16H8O2
  Exact mass: 232.0524
  Mol weight: 232.23

## Reactions
  1,6-Dihydroxypyrene <=> this compound (R09173)

## Pathways
  Polycyclic aromatic hydrocarbon degradation (map00624)
  Microbial metabolism in diverse environments (map01120)

The compound described above: Pyrene-1,6-dione
KEGG compound C18257
Also called: 1,6-Pyrenequinone

## Cross-references
  CAS: 1785-51-9
  PubChem: 103061439
